Organism: Homo sapiens
Category: Metabolite Pathway / Drug Action

Compounds and other labels in the diagram:
Gatifloxacin

Pathway: Gatifloxacin Drug Metabolism Action Pathway (SMP0143470)